mmu-miR-1954
Mus musculus, miRTarBase

Content: experimentally tested microRNA to target interactions; genes are those of the organism named

Weak evidence from HITS-CLIP, PMID 19536157 (1):
Kcnj2

Weak evidence from HITS-CLIP, PMID 21258322 (13):
- Zfp558 (zinc finger protein 558)
- Fam177a (family with sequence similarity 177, member A)
- Ccdc85b (coiled-coil domain containing 85B)
- Zfp952 (zinc finger protein 952)
- Tmem245 (transmembrane protein 245)
- Crtc3 (CREB regulated transcription coactivator 3)
- Pde4c (phosphodiesterase 4C, cAMP specific)
- Synrg (synergin, gamma)
- Pigh (phosphatidylinositol glycan anchor biosynthesis, class H)
- Senp5 (SUMO/sentrin specific peptidase 5)
- Polr2l (polymerase (RNA) II (DNA directed) polypeptide L)
- Tmem50a (transmembrane protein 50A)
- Nrcam (neuronal cell adhesion molecule)

Weak evidence from HITS-CLIP, PMID 23142080 (5):
- Hnf1a (HNF1 homeobox A)
- Eny2 (ENY2 transcription and export complex 2 subunit)
- Elovl5 (ELOVL fatty acid elongase 5)
- Frmd4a (FERM domain containing 4A)
- Dusp8 (dual specificity phosphatase 8)

Weak evidence from HITS-CLIP, PMID 25083871 (8):
- Itga9 (integrin alpha 9)
- Srgap2 (SLIT-ROBO Rho GTPase activating protein 2)
- Desi2 (desumoylating isopeptidase 2)
- Epb41 (erythrocyte membrane protein band 4.1)
- Tubal3 (tubulin, alpha-like 3)
- Arhgef33 (Rho guanine nucleotide exchange factor 33)
- Abcc9 (ATP-binding cassette, sub-family C member 9)
- Vsnl1 (visinin-like 1)
